# ESYT1
Organism: Homo sapiens

Complexes listed under this subunit:
1. ESYT1-ESYT2 complex: ESYT2, ESYT1 [CORUM; PMID 23791178]
2. ESYT1-ESYT3 complex: ESYT3, ESYT1 [CORUM; PMID 23791178]
3. HT_SC_Cluster158: ESYT2, ESYT3, SYT6, ESYT1, ABCG4, ABCG2 [Compleat]